Pathway figure: Differential Gene Expression and Metabolic Pathway Analysis of Cladophora rupestris under Pb Stress Conditions
Paper: Differential Gene Expression and Metabolic Pathway Analysis of Cladophora rupestris under Pb Stress Conditions. Lei Liu, et al. Int J Environ Res Public Health. 2022 Nov;19(21):13910. PMC9656615, F4

Caption: Pb absorb and emergency response of C. rupestris. Note: CCR: cinnamoyl-CoA reductase; E1.1.1.195:cinnamyl-alcohol dehydrogenase; GSH, glutathione; TF, transcription factors; ROS, reactive oxygen species; ARF; auxin response factor; DEGs, differentially expressed genes; MT: Metallothionein; PCs: phytochelatins.
